fgfr1a, fibroblast growth factor receptor 1a (Danio rerio)
==========================================================

Lipid-related gene in the LIPID MAPS Proteome Database (LMP011487). Gene ID 30705. UniProt Q90Z00.

Synonyms: cb231; fgfr1; sb:cb231
EC Number: 2.7.10.1
KEGG pathways: Adherens junction; MAPK signaling pathway
GO function: ATP binding (IEA); fibroblast growth factor binding (ISS); fibroblast growth factor-activated receptor activity (IDA); heparin binding (ISS)
GO process: anatomical structure homeostasis (IMP); cardiac muscle tissue development (IMP); dorsal/ventral pattern formation (IMP); fibroblast growth factor receptor signaling pathway (IDA); fin regeneration (IMP); liver development (IMP); negative regulation of endodermal cell fate specification (IGI); peptidyl-tyrosine phosphorylation (ISS); positive regulation of MAP kinase activity (ISS); positive regulation of cell proliferation (IEA); positive regulation of phospholipase C activity (ISS); post-anal tail morphogenesis (IGI); posterior lateral line development (IMP); skin morphogenesis (IMP)
GO component: cytoplasmic vesicle (IEA); integral component of plasma membrane (ISS); nucleus (IEA); plasma membrane (ISS)
Domains: Fibroblast growth factor receptor 1/4; Fibroblast growth factor receptor family; Immunoglobulin I-set; Immunoglobulin subtype 2; Immunoglobulin-like domain; Immunoglobulin-like fold; Protein kinase domain; Protein kinase, ATP binding site; Protein kinase-like domain; Serine-threonine/tyrosine-protein kinase catalytic domain; Tyrosine-protein kinase, active site; Tyrosine-protein kinase, catalytic domain